Automatic matches of the figure's words to Homo sapiens gene names (unchecked): DAP, CAT, STAT3, MTOR, MDM2

Caption: The signaling pathways involved in repurposing drugs in cancer therapy. First, there is the JAK/STAT3 pathway for dopamine; RAS/RAF/ERK pathway for Simvastatin, Metavastatin, and Flourostatin; PI3K/AKT/mTOR pathway for ritonavir and chloroquine; and WNT/b-catenin pathways for metformin and vitamin D
Paper: Targeting epithelial-mesenchymal transition signaling pathways with Dietary Phytocompounds and repurposed drug combinations for overcoming drug resistance in various cancers. A.N.K.V. Sravani, et al. Heliyon. 2025 Feb 15;11(3). PMC11830326, F6
Pathway figure: Signaling pathways involved in repurposing drugs in cancer therapy
